Reaction: CMP (MNXM1103302) + phosphate (MNXM9) = CDP + H2O (WATER)
Not balanced or not checked.
Compounds:
- CMP (MNXM1103302; chebi:60377), C9H12N3O8P, charge -2, SMILES NC1=NC(=O)N([C@@H]2O[C@H](COP(=O)([O-])[O-])[C@@H](O)[C@H]2O)C=C1
- phosphate (MNXM9; chebi:43474), HO4P, charge -2, SMILES [H]OP(=O)([O-])[O-]
- CDP (named as in the source reaction)
- H2O (WATER; mnx:WATER), H2O, charge 0, SMILES [H]O[H]

The same reaction in each source database:
- SABIO-RK: H2O + CDP = Phosphate + CMP

Names: acid phosphatase
EC numbers: 3.1.3; 3.1.3.2 (acid phosphatase)
Source identifiers: SABIO-RK 207
MetaNetX MNXR132660
